Interplay between colorectal cancer pathogenesis and the gut microbiota
Signaling pathways involved in colorectal cancer: pathogenesis and targeted therapy. Qing Li, et al. Signal Transduct Target Ther. 2024;9(NA). PMC11456611, F5

Interplay between colorectal cancer pathogenesis and the gut microbiota. This figure illustrates the interaction between various gut microbiota and the development of colorectal cancer. Specific bacteria, such as Fusobacterium nucleatum, Escherichia coli (pks+ strains), Bacteroides fragilis, Streptococcus gallolyticus, Enterococcus faecalis, Peptostreptococcus anaerobius, and Helicobacter pylori, produce factors that contribute to cancer pathogenesis. These factors include FadA adhesin, colibactin, B. fragilis toxin (BFT), extracellular superoxide, and cytotoxin-associated gene product (CagA), which lead to processes like Wnt/β-catenin signaling activation, NF-κB signaling activation, IL-8 secretion, IL-1β secretion, DNA damage, chromosomal instability, genotoxic stress, and inflammation. The Figure underscores the significant role of gut microbiota in influencing colorectal cancer pathways

Automatic matches of the figure's words to Homo sapiens gene names (unchecked): WNT1, WNT2, WNT2B, WNT3, WNT3A, WNT4, WNT6, WNT7A, WNT7B, WNT8A, WNT8B, WNT9A, WNT9B, WNT10A, WNT10B, WNT11, WNT16, WNT5A, WNT5B, PITX1, CXCL8, IL1A, IL1B, NFKB1, S100A8
